MNXR160988: Phospholipase A2 (14:0/20:4(5Z,8Z,11Z,14Z)) (phosphatidylethanolamine)

Reaction: Phosphatidylethanolamine(14:0/20:4(5Z,8Z,11Z,14Z)) (MNXM1093842) + H2O (WATER) = (5Z,8Z,11Z,14Z)-eicosatetraenoate (MNXM1107770) + 1-tetradecanoyl-sn-glycero-3-phosphoethanolamine (MNXM1369092)
Not balanced or not checked.
Compounds:
- Phosphatidylethanolamine(14:0/20:4(5Z,8Z,11Z,14Z)) (MNXM1093842; biggM:pe140204n6)
- H2O (WATER; mnx:WATER), H2O, charge 0, SMILES [H]O[H]
- (5Z,8Z,11Z,14Z)-eicosatetraenoate (MNXM1107770; chebi:32395), C20H31O2, charge -1, SMILES CCCCC/C=C\C/C=C\C/C=C\C/C=C\CCCC(=O)[O-]
- 1-tetradecanoyl-sn-glycero-3-phosphoethanolamine (MNXM1369092; chebi:84299), C19H40NO7P, charge 0, SMILES CCCCCCCCCCCCCC(=O)OC[C@@H](O)COP(=O)([O-])OCC[NH3+]

The same reaction in each source database:
- BiGG PLA2PE_MYRS_ARA_c (Phospholipase A2 (14:0/20:4(5Z,8Z,11Z,14Z)) (phosphatidylethanolamine)): H+ + Arachidonic acid + 1-Acyl-sn-glycero-3-phosphoethanolamine (n-C14:0) = H2O H2O + Phosphatidylethanolamine(14:0/20:4(5Z,8Z,11Z,14Z))
